Penbutolol Drug Metabolism Action Pathway (PW145394)

Organism: Homo sapiens
Category: Drug Action

Compounds and other labels in the diagram
Penbutolol